Drug: Fosfocreatinine (INN)
KEGG drug D07163

Properties
  Formula: C4H8N3O4P
  Exact mass: 193.0252
  Mol weight: 193.10

Efficacy
  Cardioprotectant

Comment
  Treatment of cardiac disorders

Cross-references
  CAS: 5786-71-0
  PubChem: 51091502
  ChEBI: 177796
  LigandBox: D07163
  J-GLOBAL: J185.514J
